4-hydroxy-N-methyltryptamine 4-phosphate (cpd35971) in ModelSEED biochemistry

formula C11H14N2O4P, charge -1, mass 269.216; SMILES C[NH2+]CCc1c[nH]c2cccc(OP(=O)([O-])[O-])c12; InChIKey WTPBXXCVZZZXKR-UHFFFAOYSA-M

Synonyms: 3-[2-(methylazaniumyl)ethyl]-1H-indol-4-yl phosphate; 4-hydroxy-N-methyltryptamine 4-phosphate(1-); 4-hydroxy-N-methyltryptamine phosphate(1-); baeocystin

MetaCyc CPD-20579; ChEBI 139071

Formed in:
- S-Adenosyl-L-methionine + 4-hydoxytryptamine 4-phosphate <=> S-Adenosyl-homocysteine + H+ + 4-hydroxy-N-methyltryptamine 4-phosphate (rxn48211)
Consumed in:
- S-Adenosyl-L-methionine + 4-hydroxy-N-methyltryptamine 4-phosphate <=> S-Adenosyl-homocysteine + H+ + Psilocybin (rxn42363)